EC 1.1.1.244: methanol dehydrogenase (BRENDA) (part 2 of 3)

Specific activity:
- no activity of the recombinant enzyme in Escherichia coli suspension cells; Lysinibacillus fusiformis, Bacillus methanolicus [Mueller 2015]
- 0.0007 µmol/min/mg (recombinant wild-type Mdh in Escherichia coli suspension cells, pH 7.4, 37°C, with addition of Act); Bacillus methanolicus [Mueller 2015]
- 0.0007 µmol/min/mg (recombinant wild-type Mdh2 in Escherichia coli suspension cells, pH 7.4, 37°C); Bacillus methanolicus [Mueller 2015]
- 0.001 µmol/min/mg (recombinant wild-type Adh in Escherichia coli suspension cells, pH 7.4, 37°C); Lysinibacillus sphaericus [Mueller 2015]
- 0.0014 µmol/min/mg (recombinant wild-type Mdh in Escherichia coli cell-free enzyme extract, pH 7.4, 37°C); Bacillus methanolicus [Mueller 2015]
- 0.0015 µmol/min/mg (recombinant wild-type Mdh3 in Escherichia coli cell-free enzyme extract, pH 7.4, 37°C); Bacillus methanolicus [Mueller 2015]
- 0.0017 µmol/min/mg (recombinant wild-type Mdh in Escherichia coli suspension cells, pH 7.4, 37°C); Bacillus methanolicus [Mueller 2015]
- 0.0018 µmol/min/mg (recombinant wild-type Mdh2 in Escherichia coli cell-free enzyme extract, pH 7.4, 37°C); Desulfitobacterium hafniense [Mueller 2015]
- 0.0023 µmol/min/mg (recombinant wild-type Mdh2 in Escherichia coli cell-free enzyme extract, pH 7.4, 37°C); Bacillus methanolicus [Mueller 2015]
- 0.0026 µmol/min/mg (recombinant wild-type Mdh in Escherichia coli cell-free enzyme extract, pH 7.4, 37°C); Bacillus methanolicus [Mueller 2015]
- 0.0029 µmol/min/mg (recombinant wild-type Adh in Escherichia coli cell-free enzyme extract, pH 7.4, 37°C); Lysinibacillus sphaericus [Mueller 2015]
- 0.003 µmol/min/mg (recombinant wild-type Mdh2 in Escherichia coli suspension cells, pH 7.4, 37°C); Weizmannia coagulans, Bacillus methanolicus [Mueller 2015]
- 0.0033 µmol/min/mg (recombinant wild-type Mdh2 in Escherichia coli cell-free enzyme extract, pH 7.4, 37°C); Bacillus methanolicus [Mueller 2015]
- 0.0038 µmol/min/mg (recombinant wild-type Mdh2 in Escherichia coli cell-free enzyme extract, pH 7.4, 37°C); Lysinibacillus fusiformis [Mueller 2015]
- 0.0038 µmol/min/mg (recombinant wild-type Mdh2 in Escherichia coli cell-free enzyme extract, pH 7.4, 37°C, with addition of Act); Lysinibacillus fusiformis [Mueller 2015]
- 0.0051 µmol/min/mg (recombinant mutant S97G Mdh in Escherichia coli cell-free enzyme extract, pH 7.4, 37°C); Bacillus methanolicus [Mueller 2015]
- 0.0057 µmol/min/mg (recombinant mutant S97G Mdh2 in Escherichia coli cell-free enzyme extract, pH 7.4, 37°C); Bacillus methanolicus [Mueller 2015]
- 0.0058 µmol/min/mg (recombinant wild-type Mdh2 in Escherichia coli cell-free enzyme extract, pH 7.4, 37°C); Weizmannia coagulans [Mueller 2015]
- 0.007 µmol/min/mg (recombinant wild-type Mdh2 in Escherichia coli suspension cells, pH 7.4, 37°C); Desulfitobacterium hafniense [Mueller 2015]
- 0.008-4 µmol/min/mg (recombinant wild-type Adh in Escherichia coli cell-free enzyme extract, pH 7.4, 37°C, with addition of Act); Lysinibacillus sphaericus [Mueller 2015]
- 0.01 µmol/min/mg (recombinant wild-type Mdh1 in Escherichia coli cell-free enzyme extract, pH 7.4, 37°C); Bacillus methanolicus [Mueller 2015]
- 0.0114 µmol/min/mg (recombinant mutant S97G Mdh2 in Escherichia coli suspension cells, pH 7.4, 37°C); Bacillus methanolicus [Mueller 2015]
- 0.014 µmol/min/mg (recombinant mutant S97G Mdh in Escherichia coli suspension cells, pH 7.4, 37°C); Bacillus methanolicus [Mueller 2015]
- 0.0155 µmol/min/mg (recombinant wild-type Mdh in Escherichia coli cell-free enzyme extract, pH 7.4, 37°C, with addition of Act); Bacillus methanolicus [Mueller 2015]
- 0.0155 µmol/min/mg (recombinant wild-type Mdh2 in Escherichia coli cell-free enzyme extract, pH 7.4, 37°C, with addition of Act); Weizmannia coagulans [Mueller 2015]
- 0.0167 µmol/min/mg (recombinant wild-type Mdh2 in Escherichia coli cell-free enzyme extract, pH 7.4, 37°C, with addition of Act); Desulfitobacterium hafniense [Mueller 2015]
- 0.021 µmol/min/mg (recombinant mutant S97G Mdh in Escherichia coli cell-free enzyme extract, pH 7.4, 37°C, with addition of Act); Bacillus methanolicus [Mueller 2015]
- 0.0213 µmol/min/mg (recombinant wild-type Mdh2 in Escherichia coli suspension cells, pH 7.4, 37°C, with addition of Act); Bacillus methanolicus [Mueller 2015]
- 0.023 µmol/min/mg (recombinant wild-type Mdh3 in Escherichia coli suspension cells, pH 7.4, 37°C); Bacillus methanolicus [Mueller 2015]
- 0.0273 µmol/min/mg (recombinant wild-type Mdh3 in Escherichia coli cell-free enzyme extract, pH 7.4, 37°C, with addition of Act); Bacillus methanolicus [Mueller 2015]
- 0.03 µmol/min/mg (recombinant wild-type Mdh2 in Escherichia coli suspension cells, pH 7.4, 37°C); Bacillus methanolicus [Mueller 2015]
- 0.045 µmol/min/mg (recombinant wild-type Mdh2 in Escherichia coli cell-free enzyme extract, pH 7.4, 37°C, with addition of Act); Bacillus methanolicus [Mueller 2015]
- 0.22 µmol/min/mg (recombinant wild-type Mdh2 in Escherichia coli cell-free enzyme extract, pH 9.5, 45°C); Bacillus methanolicus [Mueller 2015]
- 1.2 µmol/min/mg (enzyme activity in crude extracts of methanol grown cells, fully activated enzyme, enzyme activity is 10fold lower in the absence of activator protein); Bacillus methanolicus [Arfman 1992]
- 19.6 µmol/min/mg (formaldehyde reductase activity); Bacillus methanolicus [Arfman 1989, Arfman 1990]

Function:
- in nature, methanol dehydrogenase (Mdh), which converts methanol to formaldehyde, highly favors the reverse reaction, efficient coupling with the irreversible sequestration of formaldehyde by 3-hexulose-6-phosphate synthase (Hps) and 6-phospho-3-hexuloseisomerase (Phi) serves as the key driving force to pull the pathway equilibrium toward central metabolism. An emerging strategy to promote efficient substrate channeling is to spatially organize pathway enzymes in an engineered assembly to provide kinetic driving forces that promote carbon flux in a desirable direction. A scaffoldless, self-assembly strategy is applied to organize Mdh, Hps, and Phi into an engineered supramolecular enzyme complex using an SH3-ligand interaction pair, which enhances methanol conversion to fructose-6-phosphate. An NADH sink is created using Escherichia coli lactate dehydrogenase as an NADH scavenger, thereby preventing reversible formaldehyde reduction, to increase methanol consumption. Combination of the two strategies improves in vitro fructose 6-phosphate production by 97fold compared with unassembled enzymes. The beneficial effect of supramolecular enzyme assembly is also realized in vivo as the engineered enzyme assembly improves whole-cell methanol consumption rate by ninefold. This approach ultimately allows direct coupling of enhanced fructose 6-phosphate synthesis with other metabolic engineering strategies for the production of many desired metabolites from methanol; Bacillus methanolicus [Price 2016]
- evolution (Mdh2 is a group III Adh); Cupriavidus necator [Wu 2016]
- evolution (strain MGA3 contains three isozymes that belong to the type III Fe-NAD+-dependent alcohol dehydrogenases, but show a distinct substrate specificity and major differences with respect to transcriptional regulation of the paralogous genes); Bacillus methanolicus [Krog 2013]
- evolution (strain PB1 contains three isozymes that belong to the type III Fe-NAD+-dependent alcohol dehydrogenases, but show a distinct substrate specificity and major differences with respect to transcriptional regulation of the paralogous genes); Bacillus methanolicus [Krog 2013]
- evolution (the enzyme belongs to the type III alcohol dehydrogenase (Adh) family); Bacillus methanolicus [Ochsner 2014]
- evolution (the formaldehyde reduction activity of the enzyme is successfully improved by directed evolution and screening, which might potentially be useful for the conversion of CO2 to methanol); Bacillus methanolicus [Yi 2018]
- metabolism (assimilation of methanol into central metabolism, overview); Geobacillus stearothermophilus [Whitaker 2017]
- metabolism (methanol dehydrogenase, is a crucial enzyme for utilizing methane and methanol as carbon and energy sources in methylotrophy and synthetic methylotrophy); Lysinibacillus xylanilyticus [Le 2021]
- metabolism (the enzyme catalyzes a key step for ethanol production in bacterial methylotrophy and a key step for both toxic formaldehyde elimination); Bacillus methanolicus [Yi 2018]
- metabolism methanol oxidation catalyzed by methanol dehydrogenase is one of the key steps in methanol utilization in bacterial methylotrophy; Lysinibacillus xylanilyticus [Lee 2020]
- physiological function (biological significance of Mdh for methanol oxidation during methylotrophic growth and biological role of the enzyme as part of a formaldehyde detoxification system in the methanol consuming cells); Bacillus methanolicus [Krog 2013]

Localisation:
- cytoplasm; Bacillus methanolicus [Arfman 1989, Arfman 1990, Vonck 1991, Arfman 1991, Kloosterman 2002]

Variants:
- Engineering the biological conversion of methanol to specialty chemicals in Escherichia coli strain BW25113 DELTAfrmA by expressing the methanol dehydrogenase from Bacillus stearothermophilus and and ribulose monophosphate (RuMP) pathway enzymes from Bacillus methanolicus. The recombinant Escherichia coli strain converts methanol into biomass components. Effective methanol assimilation by the engineered Escherichia coli strain can be enhanced in the presence of small amounts of yeast extract or tryptone. Method, overview; Geobacillus stearothermophilus [Whitaker 2017]
- construction of multienzyme supramolecular complexes, which self-assemble into spatially defined architectures, to improve the efficiency of cascade reactions. Engineered supramolecular enzyme assemblies enhance hexose 6-phosphate and fructose 6-phosphate production and can be similarly created as a kinetic trap to enable fast and efficient methanol utilization, method, overview. Clustering Mdh3 with a bifunctional Hps-Phi fusion, further improves fructose 6-phosphate production, resulting in an overall 50fold improvement over the uncomplexed enzyme mixture. Compared with the unassembled enzyme system, a much lower level of formaldehyde is detected and only a small amount of hexose 6-phosphate is accumulated, indicating the effective channeling of formaldehyde toward fructose 6-phosphate by the supramolecular enzyme complex due to improved molecular proximity; Bacillus methanolicus [Price 2016]
- engineering of a mutant enzyme variants results in enzymes with reduced activity with n-butanol and increased activity with methanol compared to wild-type; Cupriavidus necator [Wu 2016]
- utilization of methanol in Escherichia coli is allowed by the implementation of NAD-dependent methanol dehydrogenase and the establishment of the ribulose monophosphate cycle by expressing the genes for hexulose-6-phosphate synthase (Hps) and 6-phospho-3-hexuloisomerase (Phi), system evaluation, overview; Weizmannia coagulans, Desulfitobacterium hafniense, Lysinibacillus fusiformis, Bacillus methanolicus, Lysinibacillus sphaericus, Desulfofundulus kuznetsovii [Mueller 2015]
- utilization of methanol in Escherichia coli is allowed by the implementation of NAD-dependent methanol dehydrogenase and the establishment of the ribulose monophosphate cycle by expressing the genes for hexulose-6-phosphate synthase (Hps) and 6-phospho-3-hexuloisomerase (Phi), up to 40% incorporation of methanol into central metabolites is achieved, system evaluation, overview; Bacillus methanolicus [Mueller 2015]
- A164F mutation improves the specific activity of the enzyme toward methanol compared to that of the wild-type enzyme. Mutant shows a slightly higher turnover rate than that of wild-type, although the KM value is increased compared to that of wild-type; Lysinibacillus xylanilyticus [Lee 2020]
- A164P (3fold increase in kcat/Km as compared to wild-type enzyme); Bacillus methanolicus [Roth 2019]
- A164P (4.7fold increase in kcat/Km as compared to wild-type enzyme); Bacillus methanolicus [Roth 2019]
- A169C (site-directed mutagenesis); Cupriavidus necator [Wu 2016]
- A169I (site-directed mutagenesis); Cupriavidus necator [Wu 2016]
- A169L (site-directed mutagenesis); Cupriavidus necator [Wu 2016]
- A169M (site-directed mutagenesis); Cupriavidus necator [Wu 2016]
- A169P (site-directed mutagenesis); Cupriavidus necator [Wu 2016]
- A169V (from library screening, mutant CT1-2, mutant variants CT1-2, CT2-1, and CT4-1 show 5 to 10fold reduced specific activity towards ethanol and 6 to 8fold reduced for propanol compared to wild-type); Cupriavidus necator [Wu 2016]
- A26V (site-directed mutagenesis, mutant CT2-2, the mutation A26V alone demolishes Mdh activity, inactive mutant); Cupriavidus necator [Wu 2016]
- A26V/A169V (site-directed mutagenesis, mutant CT2-1, synergistic effect of mutation A26V and A169V in enzyme function increasing the activity. Mutant variants CT1-2, CT2-1, and CT4-1 show 5 to 10fold reduced specific activity towards ethanol and 6 to 8fold reduced for propanol compared to wild-type); Cupriavidus necator [Wu 2016]
- A26V/A31V/A169V (site-directed mutagenesis, mutant CT4-1. Engineering of a mutant enzyme chimeric variant CT4-1 of Mdh2 that shows a 6fold higher Kcat/Km for methanol and 10fold lower Kcat/Km for n-butanol. CT4-1 represents an NAD-dependent Mdh with much improved catalytic efficiency and specificity toward methanol compared with the existing NAD-dependent Mdhs with or without ACT activation. Development of automatic high throughput screening (HTS) for Mdh evolution, overview. Mutant variants CT1-2, CT2-1, and CT4-1 show 5 to 10fold reduced specific activity towards ethanol and 6 to 8fold reduced for propanol compared to wild-type. CT4-1 significantly improves its methanol over C2 to C4 alcohol activity ratio compared to wild-type); Cupriavidus necator [Wu 2016]
- A31V (from library screening, mutant CT1-1); Cupriavidus necator [Wu 2016]
- A363L (5.1fold increase in kcat/Km as compared to wild-type enzyme); Bacillus methanolicus [Roth 2019]
- D100N (strongly reduced NAD+-binding, no activity); Bacillus methanolicus [Hektor 2002]
- D38G (site-directed mutagenesis, the mutant is active with NADP+ and NAD+ in contrast to the wild-type enzyme); Bacillus methanolicus [Ochsner 2014]
- D38G (site-directed mutagenesis, the mutant shows altered activity compared to the wild-type enzyme); Bacillus methanolicus [Mueller 2015]
- D41G (site-directed mutagenesis, the mutant is active with NADP+ and NAD+ in contrast to the wild-type enzyme, it shows increased activity compared to the wild-type enzyme); Bacillus methanolicus [Ochsner 2014]
- D41G (site-directed mutagenesis, the mutant shows reduced activity compared to the wild-type enzyme); Bacillus methanolicus [Mueller 2015]
- D88N (only minor effects on activity); Bacillus methanolicus [Hektor 2002]
- E123G (1.1fold increase in kcat/Km as compared to wild-type enzyme); Bacillus methanolicus [Roth 2019]
- E396V (mutant enzyme has superior methanol conversion efficiency, with 79fold improvements compared to the wild-type); Lysinibacillus xylanilyticus [Le 2021]
- E396V (mutant enzyme shows high activity, particularly at very low methanol concentrations); Lysinibacillus xylanilyticus [Le 2021]
- F213V/F289L (the mutant enzyme shows 25.3fold higher catalytic efficiency (kcat/Km) than wild type enzyme. It converts 5.9fold more formaldehyde to methanol in vitro than the wild type enzyme); Bacillus methanolicus [Yi 2018]
- F213V/F289L/F356S (the mutant enzyme shows 52.8fold higher catalytic efficiency (kcat/Km) than wild type enzyme. It converts 6.4fold more formaldehyde to methanol in vitro than the wild type enzyme); Bacillus methanolicus [Yi 2018]
- G13A (only minor effects on activity); Bacillus methanolicus [Hektor 2002]
- G15A (only minor effects on activity); Bacillus methanolicus [Hektor 2002]
- G95A (impaired cofactor binding, low acitivity); Bacillus methanolicus [Hektor 2002]
- K103R (strongly reduced NAD+-binding, no activity); Bacillus methanolicus [Hektor 2002]
- K318N (mutant enzyme has superior methanol conversion efficiency, with 23fold improvements compared to the wild-type); Lysinibacillus xylanilyticus [Le 2021]
- K318N (mutant enzyme shows high activity, particularly at very low methanol concentrations); Lysinibacillus xylanilyticus [Le 2021]
- K46E (mutant enzyme has superior methanol conversion efficiency, with 3fold improvements compared to the wild-type); Lysinibacillus xylanilyticus [Le 2021]
- K46E (mutant enzyme shows high activity, particularly at very low methanol concentrations); Lysinibacillus xylanilyticus [Le 2021]
- M163V (1.5fold increase in kcat/Km as compared to wild-type enzyme); Bacillus methanolicus [Roth 2019]
- S101G (site-directed mutagenesis, the mutant shows altered kinetics, reduced activity, and altered pH-dependency compared to the wild-type enzyme, overview); Bacillus methanolicus [Ochsner 2014]
- S101V mutation improves the specific activity of the enzyme toward methanol compared to that of the wild-type enzyme. Mutant shows a slightly higher turnover rate than that of wild-type, although the KM value is increased compared to that of wild-type; Lysinibacillus xylanilyticus [Lee 2020]
- S97G (impaired cofactor binding, much higher acitivity than the wild type enzyme, no activation with ACT protein); Bacillus methanolicus [Hektor 2002]
- S97G (site-directed mutagenesis, the mutant shows increased activity compared to the wild-type enzyme); Bacillus methanolicus [Mueller 2015]
- S97G (site-directed mutagenesis, the mutant shows reduced activity compared to the wild-type enzyme); Bacillus methanolicus [Mueller 2015]
- S97T (impaired cofactor binding, much higher acitivity than the wild type enzyme, no activation with ACT protein); Bacillus methanolicus [Hektor 2002]
- S98G (site-directed mutagenesis, the mutant shows altered kinetics, reduced activity, and altered pH-dependency compared to the wild-type enzyme, overview); Bacillus methanolicus [Ochsner 2014]
- T141S mutation improves the specific activity of the enzyme toward methanol compared to that of the wild-type enzyme. Mutant shows a slightly higher turnover rate than that of wild-type, although the KM value is increased compared to that of wild-type; Lysinibacillus xylanilyticus [Lee 2020]

Subunits:
- x * 40700, recombinant His-tagged enzyme Mdh2, SDS-PAGE; Cupriavidus necator [Wu 2016]
- decamer (10 * 43000); Bacillus methanolicus [Kloosterman 2002]
- decamer (10 * 43000, SDS-PAGE); Bacillus methanolicus [Arfman 1989, Arfman 1990, Hektor 2002]
- decamer (decameric structure detected by electron microscopic analysis); Bacillus methanolicus [Vonck 1991]
- decamer 10 * 42800, SDS-PAGE; Lysinibacillus xylanilyticus [Lee 2020]

Molecular weight:
- 363000 Da (ultracentrifugation sedimentation equilibrium, dissociation occurs during the centrifugation time of 80 h); Bacillus methanolicus [Arfman 1990]
- 420000 gel filtration; Lysinibacillus xylanilyticus [Lee 2020]
- 43000 Da (10 * 43000); Bacillus methanolicus [Kloosterman 2002]
- 43000 Da (10 * 43000, SDS-PAGE); Bacillus methanolicus [Arfman 1989, Arfman 1990, Hektor 2002]
- 430000 Da (calculated from electron microscopic analysis and MW of subunit); Bacillus methanolicus [Arfman 1990]

pH optimum:
- 6.7 (formaldehyde reduction); Bacillus methanolicus [Arfman 1989, Arfman 1990]
- 6.7 (formaldehyde reduction assay at); Bacillus methanolicus [Krog 2013]
- 7.4 (assay at); Weizmannia coagulans, Desulfitobacterium hafniense, Lysinibacillus fusiformis, Bacillus methanolicus, Lysinibacillus sphaericus, Desulfofundulus kuznetsovii, Geobacillus stearothermophilus [Mueller 2015, Whitaker 2017, Price 2016]
- 9; Bacillus methanolicus [Ochsner 2014]
- 9.5 (alcohol oxidation reaction assay at); Bacillus methanolicus [Krog 2013]
- 9.5 (forward reaction); Cupriavidus necator [Wu 2016]
- 9.5 (methanol oxidation); Bacillus methanolicus [Arfman 1989, Arfman 1991]

pH range:
- 6-10.5 (activity range, forward reaction, inactive below pH 6.0 and above pH 10.5); Cupriavidus necator [Wu 2016]

Temperature optimum:
- thermodynamics for NAD-dependent methanol oxidation are unfavorable at low temperatures but become more favorable at higher temperatures; Geobacillus stearothermophilus [Whitaker 2017]
- 30 °C (assay at); Bacillus methanolicus [Ochsner 2014]
- 30 °C (forward reaction); Cupriavidus necator [Wu 2016]
- 37 °C (assay at); Weizmannia coagulans, Desulfitobacterium hafniense, Lysinibacillus fusiformis, Bacillus methanolicus, Lysinibacillus sphaericus, Desulfofundulus kuznetsovii, Geobacillus stearothermophilus [Mueller 2015, Whitaker 2017, Price 2016]
- 45 °C (activity optimum at about 45°C for all isozymes); Bacillus methanolicus [Krog 2013]
- 50 °C; Bacillus methanolicus [Arfman 1989, Arfman 1990]
- 55 in the presence of 10 mM Mg2+; Lysinibacillus xylanilyticus [Lee 2020]
- 57-59 °C; Bacillus methanolicus [Arfman 1991]

Thermal stability:
- 30-60 °C (purified recombinant His-tagged enzyme, 10 min, pH 9.5, stable up to 30°C, inactivation above, 13 % of activity remains after preincubation at 55°C and the activity is abolished at 60°C); Cupriavidus necator [Wu 2016]
- 45 °C (20 min, the isozymes are all stable up to); Bacillus methanolicus [Krog 2013]
- 45 °C (20 min, the isozymes are stable up to, except for isozyme Mdh1, which shows about 35-40% loss of activity); Bacillus methanolicus [Krog 2013]
- 50 °C (t1/2: above 2 min); Bacillus methanolicus [Arfman 1991]
- 60 °C (20 min, isozyme Mdh1 is inactivated, isozyme Mdh2 loses about 80% of activity, while isozyme Mdh3 retains over 80% of its activity); Bacillus methanolicus [Krog 2013]
- 60 °C (20 min, isozyme Mdh1 loses 90% activity, isozyme Mdh2 loses 80% of activity, while isozyme Mdh3 retains 60% of its activity); Bacillus methanolicus [Krog 2013]
- 60 °C (t1/2: 6 min); Bacillus methanolicus [Arfman 1991]
- 70 °C (t1/2: 2 min); Bacillus methanolicus [Arfman 1991]

Stability:
- dilution inactivates methanol dehydrogenase activity, not reductase activity, sucrose, 20% w/v, stabilizes formaldehyde reductase not methanol dehydrogenase activity, metal ions, such as Fe2+ and Zn2+, do not stabilize methanol dehydrogenase activity, glycerol does not stabilize methanol dehydrogenase activity, dithiothreitol stabilizes reductase, not methanol dehydrogenase activity, storage leads to dissociation; Bacillus methanolicus [Arfman 1989, Arfman 1990, Vonck 1991]

Storage:
- -80 to 4°C, in the presence of DTT at least 4 days stable; Bacillus methanolicus [Arfman 1989, Arfman 1990]
- 4-20°C, complete dissociation after 48 h; Bacillus methanolicus [Arfman 1991]
- 4-20°C, enzyme dissociates upon storage; Bacillus methanolicus [Vonck 1991]

Cloning:
- expressed in Escherichia coli DH5alpha; Bacillus methanolicus [Hektor 2002]
- expressed in Escherichia coli, full activity only when grown in Mg2+ containing medium; Bacillus methanolicus [Kloosterman 2002]
- expression in Escherichia coli BL21 (DE3); Bacillus methanolicus [Yi 2018]
- expression in Escherichia coli. The expressed enzyme contains a 6-histidine tag at the N-terminus; Lysinibacillus xylanilyticus [Lee 2020]
- gene BFZC1_05383, recombinant expression in Escherichia coli; Lysinibacillus fusiformis [Mueller 2015]
- gene Bsph_4187, recombinant expression in Escherichia coli; Lysinibacillus sphaericus [Mueller 2015]
- gene mdh, recombinant expression in Escherichia coli; Bacillus methanolicus [Mueller 2015]
- gene mdh, sequence comparisons and phylogenetic tree, recombinant expression of His-tagged enzyme in Escherichia coli strain BL21(DE3); Bacillus methanolicus [Ochsner 2014]
- gene mdh1, recombinant expression in Escherichia coli; Bacillus methanolicus [Mueller 2015]
- gene mdh2 or CNE_2c13570, DNA and amino acid sequence determination and analysis, sequence comparisons, recombinant expression of wild-type and mutant enzymes in Escherichia coli strain MG1655, recombinant expression of His-tagged enzyme Mdh2 in Escherichia coli strain XL-1; Cupriavidus necator [Wu 2016]
- gene mdh2, recombinant expression in Escherichia coli; Bacillus methanolicus [Mueller 2015]
- gene mdh2, sequence comparisons and phylogenetic tree, recombinant expression of His-tagged enzyme in Escherichia coli strain BL21(DE3); Bacillus methanolicus [Ochsner 2014]
- gene mdh3, recombinant expression in Escherichia coli; Bacillus methanolicus [Mueller 2015]
- methanol assimilation module is introduced into succinic acid producing Escherichia coli by employing the NAD-dependent methanol dehydrogenase from Bacillus methanolicus and ribulose monophosphate pathway from different donor organisms; Bacillus methanolicus [Zhang 2018]
- recombinant enzyme expression in Escherichia coli; Weizmannia coagulans, Desulfitobacterium hafniense, Desulfofundulus kuznetsovii [Mueller 2015]
- three isozymes, DNA and amino acid sequence determination and analysis, expression in Escherichia coli strain ER2566; Bacillus methanolicus [Krog 2013]

Purification:
- native and recombinant proteins; Bacillus methanolicus [Kloosterman 2002]
- purification of activator protein; Bacillus methanolicus [Arfman 1991]
- Q-Sepharose, Phenyl-Superose, dehydrogenase activity is almost completely lost after purification, 34% reductase activity are recovered; Bacillus methanolicus [Arfman 1989, Arfman 1990]
- recombinant His-tagged enzyme from Escherichia coli strain BL21(DE3) by nickel affinity chromatography; Bacillus methanolicus [Ochsner 2014]
- wild type and mutant enzymes; Bacillus methanolicus [Hektor 2002]

Application:
- biotechnology (metabolic engineering of Escherichia coli for high yield production of succinic acid driven by methanol. When methanol assimilation module is introduced into succinic acid producing Escherichia coli by employing the NAD-dependent methanol dehydrogenase from Bacillus methanolicus and ribulose monophosphate pathway from different donor organisms, succinic acid yield is increased from 0.91 g/g to 0.98 g/g with methanol as an auxiliary substrate under the anaerobic fermentation); Bacillus methanolicus [Zhang 2018]

Names used:
- not identical with methanol dehydrogenase which uses pyrroloquinoline quinone as prosthetic group, EC 1.1.99.8; Bacillus methanolicus [Kloosterman 2002, Hektor 2002]
- activator-independent methanol dehydrogenase; Cupriavidus necator [Wu 2016]
- ADH; Weizmannia coagulans, Desulfitobacterium hafniense, Lysinibacillus fusiformis, Lysinibacillus sphaericus, Desulfofundulus kuznetsovii [Mueller 2015]
- BFZC1_05383; Lysinibacillus fusiformis [Mueller 2015]
- BsMdh; Geobacillus stearothermophilus [Whitaker 2017]
- Bsph_4187; Lysinibacillus sphaericus [Mueller 2015]
- CNE_2c13570; Cupriavidus necator [Wu 2016]
- group III NAD-dependent alcohol dehydrogenase; Cupriavidus necator [Wu 2016]
- lxmdh; Lysinibacillus xylanilyticus [Lee 2020, Le 2021]
- MDH; Beggiatoa alba, Bacillus methanolicus, Geobacillus stearothermophilus [Jewell 2008, Krog 2013, Ochsner 2014, Mueller 2015, Whitaker 2017, Price 2016, Yi 2018]
- Mdh1; Bacillus methanolicus [Mueller 2015]
- MDH2; Cupriavidus necator, Bacillus methanolicus [Wu 2016, Ochsner 2014, Mueller 2015, Zhang 2018, Roth 2019]
- Mdh3; Bacillus methanolicus [Mueller 2015, Price 2016]
- methanol dehydrogenase 2; Bacillus methanolicus [Roth 2019]
- NAD+ dependent methanol dehydrogenase; Bacillus methanolicus [Krog 2013]
- NAD-dependent MDH; Cupriavidus necator, Geobacillus stearothermophilus [Wu 2016, Whitaker 2017]
- NAD-dependent methanol dehydrogenase; Bacillus methanolicus, Weizmannia coagulans, Desulfitobacterium hafniense, Lysinibacillus fusiformis, Lysinibacillus sphaericus, Desulfofundulus kuznetsovii [Ochsner 2014, Mueller 2015, Price 2016, Zhang 2018]
- XoxF; Beggiatoa alba [Jewell 2008]

References:
[Arfman 1989] Arfman, N.; Watling, E.M.; Clement, W.; Van Oosterwijk, R.J.; De Vries, G.E.; Harder, W.; Attwood, M.M.; Dijkhuizen, L. Methanol metabolism in thermotolerant methylotrophic Bacillus strains involving a novel catabolic NAD-dependent methanol dehydrogenase as a key enzyme (1989), Arch. Microbiol., 152, 280-288.
[Arfman 1990] Arfman, N.; Dijkhuizen, L. Methanol dehydrogenase from thermotolerant methylotroph Bacillus C1 (1990), Methods Enzymol., 188, 223-226.
[Vonck 1991] Vonck, J.; Arfman, N.; De Vries, G.E.; Van Beeumen, J.; Van Bruggen, E.F.J.; Dijkhuizen, L. Electron microscopic analysis and biochemical characterization of a novel methanol dehydrogenase from the thermotolerant Bacillus sp. C1 (1991), J. Biol. Chem., 266, 3949-3954.
[Arfman 1991] Arfman, N.; Van Beeumen, J.; De Vries, G.E.; Harder, W.; Dijkhuizen, L. Purification and characterization of an activator protein for methanol dehydrogenase from thermotolerant Bacillus sp. (1991), J. Biol. Chem., 266, 3955-3960.
[Arfman 1992] Arfman, N.; de Vries, K.J.; Moezelaar, H.R.; Attwood, M.M.; Robinson, G.K.; van Geel, M.; Dijkhuizen, L. Environmental regulation of alcohol metabolism in thermotolerant methylotrophic Bacillus strains (1992), Arch. Microbiol., 157, 272-278.
[Kloosterman 2002] Kloosterman, H.; Vrijbloed, J.W.; Dijkhuizen, L. Molecular, biochemical, and functional characterization of a Nudix hydrolase protein that stimulates the activity of a nicotinoprotein alcohol dehydrogenase (2002), J. Biol. Chem., 277, 34785-34792.
[Hektor 2002] Hektor, H.J.; Kloosterman, H.; Dijkhuizen, L. Identification of a magnesium-dependent NAD(P)(H)-binding domain in the nicotinoprotein methanol dehydrogenase from Bacillus methanolicus (2002), J. Biol. Chem., 277, 46966-46973.
[Jewell 2008] Jewell, T.; Huston, S.L.; Nelson, D.C. Methylotrophy in freshwater Beggiatoa alba strains (2008), Appl. Environ. Microbiol., 74, 5575-5578.
[Krog 2013] Krog, A.; Heggeset, T.M.; Mueller, J.E.; Kupper, C.E.; Schneider, O.; Vorholt, J.A.; Ellingsen, T.E.; Brautaset, T. Methylotrophic Bacillus methanolicus encodes two chromosomal and one plasmid born NAD+ dependent methanol dehydrogenase paralogs with different catalytic and biochemical properties (2013), PLoS ONE, 8, e59188.
[Wu 2016] Wu, T.Y.; Chen, C.T.; Liu, J.T.; Bogorad, I.W.; Damoiseaux, R.; Liao, J.C. Characterization and evolution of an activator-independent methanol dehydrogenase from Cupriavidus necator N-1 (2016), Appl. Microbiol. Biotechnol., 100, 4969-4983 .
[Ochsner 2014] Ochsner, A.M.; Mueller, J.E.; Mora, C.A.; Vorholt, J.A. In vitro activation of NAD-dependent alcohol dehydrogenases by Nudix hydrolases is more widespread than assumed (2014), FEBS Lett., 588, 2993-2999 .
[Mueller 2015] Mueller, J.E.; Meyer, F.; Litsanov, B.; Kiefer, P.; Potthoff, E.; Heux, S.; Quax, W.J.; Wendisch, V.F.; Brautaset, T.; Portais, J.C.; Vorholt, J.A. Engineering Escherichia coli for methanol conversion (2015), Metab. Eng., 28, 190-201 .
[Whitaker 2017] Whitaker, W.; Jones, J.; Bennett, R.; Gonzalez, J.; Vernacchio, V.; Collins, S.; Palmer, M.; Schmidt, S.; Antoniewicz, M.; Koffas, M.; Papoutsakis, E. Engineering the biological conversion of methanol to specialty chemicals in Escherichia coli (2017), Metab. Eng., 39, 49-59 .
[Price 2016] Price, J.; Chen, L.; Whitaker, W.; Papoutsakis, E.; Chen, W. Scaffoldless engineered enzyme assembly for enhanced methanol utilization (2016), Proc. Natl. Acad. Sci. USA, 113, 12691-12696 .
[Zhang 2018] Zhang, W.; Zhang, T.; Song, M.; Dai, Z.; Zhang, S.; Xin, F.; Dong, W.; Ma, J.; Jiang, M. Metabolic engineering of Escherichia coli for high yield production of succinic acid driven by methanol (2018), ACS Synth. Biol., 7, 2803-2811 .
[Roth 2019] Roth, T.B.; Woolston, B.M.; Stephanopoulos, G.; Liu, D.R. Phage-assisted evolution of Bacillus methanolicus methanol dehydrogenase 2 (2019), ACS Synth. Biol., 8, 796-806 .
[Lee 2020] Lee, J.Y.; Park, S.H.; Oh, S.H.; Lee, J.J.; Kwon, K.K.; Kim, S.J.; Choi, M.; Rha, E.; Lee, H.; Lee, D.H.; Sung, B.H.; Yeom, S.J.; Lee, S.G. Discovery and biochemical characterization of a methanol dehydrogenase from Lysinibacillus xylanilyticus (2020), Front. Bioeng. Biotechnol., 8, 67 .
[Le 2021] Le, T.K.; Ju, S.B.; Lee, H.W.; Lee, J.Y.; Oh, S.H.; Kwon, K.K.; Sung, B.H.; Lee, S.G.; Yeom, S.J. Biosensor-based directed evolution of methanol dehydrogenase from Lysinibacillus xylanilyticus (2021), Int. J. Mol. Sci., 22, 1471 .
[Yi 2018] Yi, J.; Lee, J.; Sung, B.H.; Kang, D.K.; Lim, G.; Bae, J.H.; Lee, S.G.; Kim, S.C.; Sohn, J.H. Development of Bacillus methanolicus methanol dehydrogenase with improved formaldehyde reduction activity (2018), Sci. Rep., 8, 12483 .